Formononetin 7-O-(6-O-malonyl-beta-D-glucoside) <=> Ononin
KEGG reaction R07732

Equation:
Formononetin 7-O-(6-O-malonyl-beta-D-glucoside) <=> Ononin

Compounds:
* Ononin (C10509, C22H22O9)
* Formononetin 7-O-(6-O-malonyl-beta-D-glucoside) (C16222, C25H24O12)

Substrate-product pairs:
* Ononin / Formononetin 7-O-(6-O-malonyl-beta-D-glucoside) (RC00041)

Pathways:
* Isoflavonoid biosynthesis (map00943)

Comment:
* isoflavone malonylglucoside malonylesterase
